D-Mannosyl-L-rhamnosyl-D-galactose-1-diphospholipid (cpd02879) in ModelSEED biochemistry

formula C73H120O21P2, charge -2, mass 1394.0; SMILES CC(C)=CCC/C(C)=C/CC/C(C)=C/CC/C(C)=C\CC/C(C)=C\CC/C(C)=C\CC/C(C)=C\CC/C(C)=C\CC/C(C)=C\CC/C(C)=C\CC/C(C)=C\COP(=O)([O-])OP(=O)([O-])O[C@H]1O[C@H](CO)[C@H](O)[C@H](O[C@@H]2O[C@@H](C)[C@H](O[C@H]3O[C@H](CO)[C@@H](O)[C@H](O)[C@@H]3O)[C@@H](O)[C@H]2O)[C@H]1O; InChIKey PWFHKWYTYWTQSK-VQWRVLIDSA-L

Synonyms: alpha-D-Man-(1->4)-alpha-L-Rha-(1->3)-alpha-D-Gal-PP-Und; alpha-D-Man-(1->4)-alpha-L-Rha-(1->3)-alpha-D-Gal-di-trans,octa-cis-undecaprenyl diphosphate; alpha-D-Man--(1->4)-alpha-L-Rha-(1->3)-alpha-D-Gal-PP-Und; alpha-D-Mannosyl-(1->4)-alpha-L-rhamnosyl-(1->3)-alpha-D-galactosyl- diphosphoundecaprenol; alpha-D-Mannosyl-(1->4)-alpha-L-rhamnosyl-(1->3)-alpha-D-galactosyl-diphosphoundecaprenol; alpha-D-mannopyranosyl-(1->4)-alpha-L-rhamnopyranosyl-(1->3)-alpha-D-galactopyranosyl-diphosphoundecaprenol; alpha-D-mannopyranosyl-(1->4)-alpha-L-rhamnopyranosyl-(1->3)-beta-D-galactopyranosyl-diphospholipid

KEGG C04724; MetaCyc D-MANNOSYL-RHAMNOSYL-ETCETERA; ChEBI 157670

Formed in:
- GDP-mannose + alpha-L-Rhamnosyl-(1->3)-alpha-D-galactosyl-diphosphoundecaprenol <=> GDP + H+ + D-Mannosyl-L-rhamnosyl-D-galactose-1-diphospholipid (rxn13955, EC 2.4.1.-)
- H+ + CDP => CDP-abequose + D-Mannosyl-L-rhamnosyl-D-galactose-1-diphospholipid (rxn41381, EC 2.4.1.60)
Consumed in:
- CDP-abequose + D-Mannosyl-L-rhamnosyl-D-galactose-1-diphospholipid <=> H+ + CDP + D-Abequosyl-D-mannosyl-rhamnosyl-D-galactose-1-diphospholipid (rxn06733, EC 2.4.1.60)
- CDP-abequose + D-Mannosyl-L-rhamnosyl-D-galactose-1-diphospholipid <=> H+ + CDP + D-abequosyl-D-mannosyl-L-rhamnosyl-D-galactose-1-diphospholipid (rxn19022, EC 2.4.1.60)
- CDPtyvelose + D-Mannosyl-L-rhamnosyl-D-galactose-1-diphospholipid <=> H+ + CDP + alpha-D-Tyv-(1->3)-alpha-D-Man-(1->4)-alpha-L-Rha-(1->3)-alpha-D-Gal-di-trans,octa-cis-undecaprenyl diphosphate (rxn55928)
- CDPparatose + D-Mannosyl-L-rhamnosyl-D-galactose-1-diphospholipid <=> H+ + CDP + alpha-D-Par-(1->3)-alpha-D-Man-(1->4)-alpha-L-Rha-(1->3)-alpha-D-Gal-PP-Und (rxn59957)